The Hippo pathway regulates organ metastases by controlling cell proliferation, EMT, and immune evasion.Abbreviation: EMT, epithelial–mesenchymal transition
The role of Hippo signal pathway in breast cancer metastasis. Changran Wei, et al. Onco Targets Ther. 2018;11:2185-2193. PMC5909795, Figure 2

Possible Homo sapiens genes, matched automatically to the figure's text: SAV1, MST1, LATS1, LATS2
